MNXR202379: reaction in the MetaNetX namespace

Reaction: indoxyl sulfate (MNXM1100601) [side 1] + a dicarboxylate (MNXM735802) [side 2] = indoxyl sulfate (MNXM1100601) [side 2] + a dicarboxylate (MNXM735802) [side 1]
Mass and charge balanced. Transport between compartments.
Compounds:
- indoxyl sulfate (MNXM1100601; chebi:144643), C8H6NO4S, charge -1, SMILES O=S(=O)([O-])OC1=CNC2=C1C=CC=C2
- a dicarboxylate (MNXM735802; chebi:28965), C2O4*, charge -2, SMILES O=C([O-])[*]C(=O)[O-]

The same reaction in each source database:
- Rhea 75987: indoxyl sulfate(out) + a dicarboxylate(in) = indoxyl sulfate(in) + a dicarboxylate(out)
